Text mining of the figure suggests these Homo sapiens genes: ATF6, ELF2, EIF2A, XBP1, ATF4, HSPB1
Text mining of the figure suggests these Mus musculus genes: Atf6, Elf2, Eif2a, Xbp1, Atf4, Hspb1

Caption: HSPB1 inhibits ER stress-induced cell death by modulating UPR, protein ubiquitination, and protein degradation rate via the proteasome. The UPR is activated by stress to restore cellular homeostasis. (Upper panel) Under conditions of intense and prolonged stress, UPR activates mechanisms of cell death by increasing the expression of proapoptotic proteins such as CHOP and proteins of the BH3-only family. (Bottom panel) HSPB1 overexpression in mouse pancreatic islets promotes increased PERK phosphorylation, as well as attenuation of eIF2α phosphorylation, ATF4 and cleaved ATF6 levels, the IRE1α pathway, and expression of proapoptotic mediators CHOP and BIM. This process, associated with an increase in protein degradation by the ubiquitin-proteasome system, allows keeping cellular proteostasis under control, thus avoiding the activation of proapoptotic signaling pathways.
Paper: HSPB1 Is Essential for Inducing Resistance to Proteotoxic Stress in Beta-Cells. Vinícius M. Gomes, et al. Cells. 2021 Sep;10(9):2178. PMC8472426, F6
Pathway figure: HSPB1 Is Essential for Inducing Resistance to Proteotoxic Stress in Beta-Cells
